taurine biosynthesis

Organism: Homo sapiens
Source: HumanCyc 17.1

Steps:
1. L-cysteine + oxygen => H+ + 3-sulfinoalanine (EC 1.13.11.20; CYSTEINE-DIOXYGENASE-RXN)
   enzyme: Cysteine dioxygenase type 1, encoded by CDO1
2. H+ + 3-sulfinoalanine => hypotaurine + CO2 (EC 4.1.1.29; SULFINOALANINE-DECARBOXYLASE-RXN)
   enzyme: Cysteine sulfinic acid decarboxylase, encoded by CSAD
3. H2O + hypotaurine + NAD+ => taurine + H+ + NADH (EC 1.8.1.3; HYPOTAURINE-DEHYDROGENASE-RXN)
   no enzyme is linked to this step in the database

Genes (3): CDO1, CSAD, FMO1

Identifier: PWY-5331
Synonyms: L-cysteine degradation IV
Pathway class: Taurine Biosynthesis
Evidence: computational, experimental

Summary:
taurine is an abundant free amino acid in mammals that takes part in many functions, including bile salt synthesis, calcium modulation, and neuroinhibition in the central nervous system. It is also essential for human vision, platelet aggregation, and insulin action [PMID 8915405, 11787586]. Taurine is produced from the sulfur-containing amino acids L-cystine and L-cysteine. Its production has been documented in many tissues, including the liver, kidney, white and brown adipose tissues [PMID 12200766], pineal gland [PMID 7411136] and retina [PMID 6348793]. L-cysteine is rapidly oxidized in liver cystosol to its S-oxidation product, 3-sulfino-L-alanine, in a reaction catalyzed by MONOMER-8844. The product of this reaction, 3-sulfino-L-alanine, lies at a metabolic branch point. It can be oxidized non-enzymatically to produce L-cysteate (although this seems to be uncommon). It can enter the mitochondria, where it is transaminated to give 3-sulfinyl-pyruvate (see the pathway L-cysteine degradation I), or it may stay in the cytosol and be decarboxylated to hypotaurine, as shown in this pathway. Hypotaurine exists in low concentrations in liver and brain, and at least 90% of it is readily oxidized to taurine. The enzyme responsible for this conversion, hypotaurine dehydrogenase, has been purified only partially [PMID 13979247].
